SARS-CoV-2 Replication
Mechanisms of COVID-19-induced cardiovascular disease, is sepsis or exosome the missing link?. Mallikarjun Patil, et al. J Cell Physiol. ;236(5):3366-3382. PMC7920909, F2

Lifecycle of SARS-CoV-2. SARS-CoV-2 enters cells via the interaction of spike protein with ACE2 present on the surface of cells. Once inside the cells, it releases its genomic RNA into the cytoplasm. The viral genome uses the host machinery to translate into polyproteins that are further proteolyzed into smaller proteins by viral proteinases. Discontinuous transcription of the positive-strand RNA results in the synthesis of subgenomic negative-strand RNA, which is translated into viral structural proteins and serves as a template for the replication of genomic RNA. Genomic RNA and nucleocapsid protein together form a nucleoprotein complex in the cytoplasm and assembled with other structural proteins, such as spike (S), envelop (E), and, membrane (M) proteins into the ER-Golgi intermediated compartment (ERGIC). New virus particles are released through exocytosis. Link between viral non-structural proteins and the Rab pathway may lead to exosome-mediated dissemination of the viral modulators, inflammatory mediators which needs to be explored.

Possible Homo sapiens genes, matched automatically to the figure's text: ACE2, AN, ALB
Possible Mus musculus genes, matched automatically to the figure's text: Ace2, Rab7, Alb
